MNXR161135: Phospholipid: diacylglycerol acyltransferase (20:5(5Z,8Z,11Z,14Z,17Z)/20:5(5Z,8Z,11Z,14Z,17Z)/18:3(6Z,9Z,12Z))

Reaction: 1,2-Diacyl-sn-glycerol(20:5(5Z,8Z,11Z,14Z,17Z)/20:5(5Z,8Z,11Z,14Z,17Z)) + Phosphatidylcholine(18:0/18:3(6Z,9Z,12Z)) = 1-18:0-2-lysophosphatidylcholine + Triacylglycerol (20:5(5Z,8Z,11Z,14Z,17Z)/20:5(5Z,8Z,11Z,14Z,17Z)/18:3(6Z,9Z,12Z))
Not balanced or not checked.

The same reaction in each source database:
- BiGG PLDAGAT_EPA_EPA_GLNA_PC_4_c (Phospholipid: diacylglycerol acyltransferase (20:5(5Z,8Z,11Z,14Z,17Z)/20:5(5Z,8Z,11Z,14Z,17Z)/18:3(6Z,9Z,12Z))): 1-18:0-2-lysophosphatidylcholine + Triacylglycerol (20:5(5Z,8Z,11Z,14Z,17Z)/20:5(5Z,8Z,11Z,14Z,17Z)/18:3(6Z,9Z,12Z)) = 1,2-Diacyl-sn-glycerol(20:5(5Z,8Z,11Z,14Z,17Z)/20:5(5Z,8Z,11Z,14Z,17Z)) + Phosphatidylcholine(18:0/18:3(6Z,9Z,12Z))
